HSD17B10 (Homo sapiens): relations recorded in Recon X
The pairs below are inferred automatically from reactions and complexes. Any citations are for those, not for the pair itself.

HSD17B10 catalyses a step that follows the step catalysed by ACAA1 [PMID 7567999, 7946524, 11969204]; ACAA2 [PMID 7567999, 7649996, 7775433, 7846063, 7923814, 7946524 and 13 more]; ACADL [PMID 7775433, 8973539, 10407780, 11356164, 11356167]; ACAT1 [PMID 676035, 12872843, 17143551, 17143552]; ACOX1 [PMID 7775433, 8973539, 10407780, 11356164, 11356167]; ACSS1 [PMID 4140137, 4190298, 10727395]; ACSS2 [PMID 4140137, 4190298, 10727395]; ACSS3 [PMID 4140137, 4190298, 10727395]; AUH [PMID 7558027, 9073515, 17143551, 17143552]; CYP4F8 [PMID 10405341, 10727395]; ECHDC2 [PMID 7558027, 9073515, 17143551, 17143552]; ECHS1 [PMID 1121275, 4452359, 6137188, 7558027, 7567999, 7649996 and 26 more]; ECI1 [PMID 7775433, 11356164]; ECI2 [PMID 7775433, 11356164]; ESD [PMID 4436331, 8460164, 10727395]; FASN [PMID 4452359, 6137188, 7567999, 7834997, 8962082, 11750882 and 2 more]; GGT1 [PMID 4452359, 6137188, 7567999, 7834997, 8962082, 11750882]; GGT5 [PMID 4452359, 6137188, 7567999, 7834997, 8962082, 11750882]; GLYCTK [PMID 4452359, 4561013, 6137188, 7567999, 7834997, 8962082 and 2 more]; GMPS [PMID 4073493, 17143551, 17143552]; HADH [PMID 4452359, 6137188, 7567999, 7834997, 8962082, 11750882]; HADHB [PMID 7558027, 7567999, 7649996, 7775433, 7846063, 7923814 and 19 more]; HSD17B4 [PMID 4452359, 6137188, 7567999, 7834997, 8962082, 11750882]; ITPA [PMID 10727395]; LSS [PMID 7946524, 11969204, 17925399, 17925400, 18830876, 18830877].
HSD17B10 catalyses a step that follows the step catalysed by MECR [PMID 4452359, 6137188, 7567999, 7834997, 8962082, 11750882]; MTHFD1 [PMID 10727395]; MYO5B [PMID 7567999, 7946524, 11969204]; OLAH [PMID 4452359, 6137188, 7567999, 7834997, 8962082, 9159116 and 1 more]; OXCT1 [PMID 10964512, 11756565, 17143551, 17143552]; OXCT2 [PMID 10964512, 11756565, 17143551, 17143552]; OXSM [PMID 7567999]; PECR [PMID 4452359, 6137188, 7567999, 7834997, 8962082, 11750882]; SLC7A9 [PMID 10727395, 12739169]; TUBA8 [PMID 4452359, 6137188, 7567999, 7649996, 7775433, 7834997 and 19 more].
HSD17B10 catalyses a step that precedes the step catalysed by ACAA1 [PMID 6766863, 7567999, 7946524, 9553139, 11330072, 11969204]; ACAA2 [PMID 7567999, 7649996, 7775433, 7846063, 7923814, 7946524 and 15 more]; ACADL [PMID 7775433, 8973539, 10407780, 11356164, 11356167]; ACAT1 [PMID 676035, 5725512, 12696021, 12872843, 15342248, 17143551 and 2 more]; ACOX1 [PMID 7775433, 8973539, 10407780, 11356164, 11356167]; ACSS1 [PMID 4140137, 4190298, 10727395]; ACSS2 [PMID 4140137, 4190298, 10727395]; ACSS3 [PMID 4140137, 4190298, 10727395]; ALDH1L1 [PMID 10727395]; AUH [PMID 7558027, 9073515, 17143551, 17143552]; ECHDC2 [PMID 7558027, 9073515, 17143551, 17143552]; ECHS1 [PMID 4452359, 6137188, 7558027, 7567999, 7649996, 7775433 and 23 more]; ECI1 [PMID 7775433, 11356164]; ECI2 [PMID 7775433, 11356164]; ESD [PMID 4436331, 8460164, 10727395]; FASN [PMID 4452359, 6137188, 7567999, 7834997, 8962082, 11750882 and 2 more]; GGT1 [PMID 4452359, 6137188, 7567999, 7834997, 8962082, 11750882]; GGT5 [PMID 4452359, 6137188, 7567999, 7834997, 8962082, 11750882]; GLYCTK [PMID 220505, 4452359, 5671058, 6137188, 7567999, 7834997 and 2 more]; HADH [PMID 4452359, 6137188, 7567999, 7834997, 8962082, 11750882]; HADHB [PMID 7558027, 7567999, 7649996, 7775433, 7846063, 7923814 and 20 more]; HMGCS2 [PMID 7893153, 17143551, 17143552]; HSD17B4 [PMID 4452359, 6137188, 7567999, 7834997, 8962082, 11750882]; ITPA [PMID 10727395]; MECR [PMID 4452359, 6137188, 7567999, 7834997, 8962082, 11750882].
HSD17B10 catalyses a step that precedes the step catalysed by MTHFD1 [PMID 10727395]; MYO5B [PMID 7567999, 7946524, 11969204]; OLAH [PMID 4452359, 6137188, 7567999, 7834997, 8962082, 9159116 and 1 more]; OXCT1 [PMID 10964512, 11756565, 17143551, 17143552]; OXCT2 [PMID 10964512, 11756565, 17143551, 17143552]; OXSM [PMID 7567999]; PECR [PMID 4452359, 6137188, 7567999, 7834997, 8962082, 11750882]; SLC26A4 [PMID 10727395, 12759755]; SLC7A9 [PMID 10727395, 12739169]; TM7SF2 [PMID 7946524, 11969204, 16784888]; TUBA8 [PMID 4452359, 6137188, 7567999, 7649996, 7775433, 7834997 and 19 more].
HSD17B10 controls consumption of (2S,3S)-3-hydroxy-2-methylbutanoyl-CoA(4-) [PMID 12696021, 12872843]; (3S)-3-Hydroxy-cis,cis-palmito-7,10-dienoyl-CoA [PMID 7775433, 10407780]; (R)-3-hydroxybutanoyl-CoA(4-) [PMID 17143551, 17143552]; 2,5-diamino-6-ribosylamino-4(3H)pyrimidinone 5'-triphosphate [PMID 10727395]; 2-methylacetoacetyl-CoA(4-) [PMID 12872843]; 3-Oxododecanoyl-[acp] [PMID 4452359, 6137188, 7567999, 7834997, 8962082, 11750882]; 3-Oxooctanoyl-[acp] [PMID 4452359, 6137188, 7567999, 7834997, 8962082, 11750882]; 3-oxopalmitoyl-[acyl-carrier protein] [PMID 4452359, 6137188, 7567999, 7834997, 8962082, 11750882]; 4,4-dimethyl-5alpha-cholesta-8,14,24-trien-3beta-ol [PMID 7946524, 11969204]; Hexanoyl-[acp] [PMID 4452359, 6137188, 7567999, 7834997, 8962082, 11750882]; acetoacetyl-CoA(4-) [PMID 17143551, 17143552]; carboxyacetyl-[acyl-carrier protein] [PMID 4452359, 6137188, 7567999, 7834997, 8962082, 11750882]; coproporphyrinogen I [PMID 17360334]; decanoyl-[acyl-carrier protein] [PMID 4452359, 6137188, 7567999, 7834997, 8962082, 11750882]; formamidopyrimidine nucleoside triphosphate [PMID 10727395]; formate [PMID 7946524, 10727395, 11969204]; hexanoyl-CoA [PMID 12654921]; holo-[acyl-carrier protein] [PMID 4452359, 6137188, 7567999, 7834997, 8962082, 11750882]; lanosterol [PMID 7946524, 11969204]; myristoyl-[acyl-carrier protein] [PMID 4452359, 6137188, 7567999, 7834997, 8962082, 11750882]; trans-Dec-2-enoyl-[acp] [PMID 7567999]; trans-Hex-2-enoyl-[acp] [PMID 7567999]; trans-Tetradec-2-enoyl-[acp] [PMID 7567999]; trans-dec-3-enoyl-CoA [PMID 7775433, 11356164]; trans-hex-2-enoyl-CoA [PMID 12654921].
HSD17B10 controls consumption of uroporphyrinogen I [PMID 17360334].
HSD17B10 controls production of (2S,3S)-3-hydroxy-2-methylbutanoyl-CoA(4-) [PMID 12872843]; (3S)-3-Hydroxy-cis,cis-palmito-7,10-dienoyl-CoA [PMID 7775433, 10407780]; (R)-3-hydroxybutanoyl-CoA(4-) [PMID 17143551, 17143552]; 2,5-diamino-6-ribosylamino-4(3H)pyrimidinone 5'-triphosphate [PMID 10727395]; 2-methylacetoacetyl-CoA(4-) [PMID 12696021, 12872843]; 3-Oxododecanoyl-[acp] [PMID 4452359, 6137188, 7567999, 7834997, 8962082, 11750882]; 3-Oxooctanoyl-[acp] [PMID 4452359, 6137188, 7567999, 7834997, 8962082, 11750882]; 3-oxopalmitoyl-[acyl-carrier protein] [PMID 4452359, 6137188, 7567999, 7834997, 8962082, 11750882]; 4,4-dimethyl-5alpha-cholesta-8,14,24-trien-3beta-ol [PMID 7946524, 11969204]; Hexanoyl-[acp] [PMID 4452359, 6137188, 7567999, 7834997, 8962082, 11750882]; acetoacetyl-CoA(4-) [PMID 17143551, 17143552]; carboxyacetyl-[acyl-carrier protein] [PMID 4452359, 6137188, 7567999, 7834997, 8962082, 11750882]; coproporphyrinogen I [PMID 17360334]; decanoyl-[acyl-carrier protein] [PMID 4452359, 6137188, 7567999, 7834997, 8962082, 11750882]; formamidopyrimidine nucleoside triphosphate [PMID 10727395]; formate [PMID 7946524, 10727395, 11969204]; hexanoyl-CoA [PMID 12654921]; holo-[acyl-carrier protein] [PMID 4452359, 6137188, 7567999, 7834997, 8962082, 11750882]; lanosterol [PMID 7946524, 11969204]; myristoyl-[acyl-carrier protein] [PMID 4452359, 6137188, 7567999, 7834997, 8962082, 11750882]; trans-Dec-2-enoyl-[acp] [PMID 7567999]; trans-Hex-2-enoyl-[acp] [PMID 7567999]; trans-Tetradec-2-enoyl-[acp] [PMID 7567999]; trans-dec-3-enoyl-CoA [PMID 7775433, 11356164]; trans-hex-2-enoyl-CoA [PMID 12654921].
HSD17B10 controls production of uroporphyrinogen I [PMID 17360334].